A biosynthetic gene cluster
Organism: Streptomyces filamentosus NRRL 11379 (NCBI taxon 457430)
Biosynthetic class: NRPS, Type I
Locus: AY787762.1, positions 45828-108856
Annotation: completeness unknown, quality questionable.

Genes, in cluster order
- dptP (AAX31552.1; 206 aa, - strand): hypothetical protein. predicted role: other
- dptM (AAX31553.1; 319 aa, + strand): putative ABC transporter ATP-binding protein. predicted role: transport
- dptN (AAX31554.1; 289 aa, + strand): putative ABC transporter permease. predicted role: transport
- dptE (AAX31555.1; 597 aa, + strand): acyl-CoA ligase. predicted role: biosynthetic, additional; domain order CAL_domain
- dptF (AAX31556.1; 89 aa, + strand): probable acyl carrier protein. predicted role: biosynthetic, additional; domain order PP-binding
- dptA (AAX31557.1; 5830 aa, + strand): peptide synthetase 1. predicted role: biosynthetic; domain order Condensation_Starter - AMP-binding - PCP - Condensation_LCL - AMP-binding - PCP - Epimerization - TIGR01720 - Condensation_DCL - AMP-binding - PCP - Condensation_LCL - AMP-binding - PCP - Condensation_LCL - AMP-binding - PCP
- dptBC (AAX31558.1; 7338 aa, + strand): peptide synthetase 2. predicted role: biosynthetic; domain order Condensation_DCL - AMP-binding - PCP - Condensation_LCL - AMP-binding - PCP - Condensation_LCL - AMP-binding - PCP - Epimerization - TIGR01720 - Cglyc - AMP-binding - PCP - Condensation_LCL - AMP-binding - PCP - Condensation_LCL - AMP-binding - PCP - Epimerization - TIGR01720
- dptD (AAX31559.1; 2379 aa, + strand): peptide synthetase 3. predicted role: biosynthetic; domain order NRPS-COM_Nterm - Condensation_DCL - AMP-binding - PCP - Condensation_LCL - AMP-binding - PCP - Thioesterase
- dptG (AAX31560.1; 75 aa, + strand): putative esterase. predicted role: biosynthetic, additional
- dptH (AAX31561.1; 271 aa, + strand): putative hydrolase. predicted role: biosynthetic, additional; domains Abhydrolase_6, PF00561
- dptI (AAX31562.1; 328 aa, + strand): hypothetical protein
- dptJ (AAX31563.1; 245 aa, + strand): putative oxidoreductase
- AAX31564.1 (217 aa, + strand): probable phosphatase. predicted role: biosynthetic, additional
- AAX31565.1 (955 aa, - strand): putative neutral metalloprotease
- dptR1 (AAX31566.1; 341 aa, + strand): probable regulatory protein
- dptR2 (AAX31567.1; 371 aa, - strand): probable transcriptional regulator. predicted role: regulatory

Assembly line
Modules named Unk have no recorded position, so they may be out of order or listed twice.
Module Unk01 on dptA (NRPS type1): adenylation selecting tryptophan [Sequence-based prediction; Structure-based inference]
Module Unk02 on dptA (NRPS type1): adenylation selecting asparagine [Sequence-based prediction; Structure-based inference]
Module Unk03 on dptA (NRPS type1): adenylation selecting aspartic acid [Sequence-based prediction; Structure-based inference]
Module Unk04 on dptA (NRPS type1): adenylation selecting threonine [Sequence-based prediction; Structure-based inference]
Module Unk05 on dptA (NRPS type1): adenylation selecting glycine [Sequence-based prediction; Structure-based inference]
Module Unk06 on dptBC (NRPS type1): adenylation selecting ornithine
Module Unk07 on dptBC (NRPS type1): adenylation selecting aspartic acid
Module Unk08 on dptBC (NRPS type1): adenylation selecting alanine
Module Unk09 on dptBC (NRPS type1): adenylation selecting aspartic acid
Module Unk10 on dptBC (NRPS type1): adenylation selecting glycine
Module Unk11 on dptBC (NRPS type1): adenylation selecting serine
Module Unk12 on dptD (NRPS type1): adenylation selecting 3R-methylglutamic acid [Sequence-based prediction; Structure-based inference]
Module Unk13 on dptD (NRPS type1): adenylation selecting kynurenine [Sequence-based prediction; Structure-based inference]

References: PMID 15870461

This cluster makes daptomycin (MIBiG BGC0000336).

Compounds
- daptomycin: C72H101N17O26, 1619.7104 Da; SMILES CCCCCCCCCC(=O)N[C@@H](CC1=CNC2=CC=CC=C21)C(=O)N[C@H](CC(=O)N)C(=O)N[C@@H](CC(=O)O)C(=O)N[C@H]3[C@H](OC(=O)[C@@H](NC(=O)[C@@H](NC(=O)[C@H](NC(=O)CNC(=O)[C@@H](NC(=O)[C@H](NC(=O)[C@@H](NC(=O)[C@@H](NC(=O)CNC3=O)CCCN)CC(=O)O)C)CC(=O)O)CO)[C@H](C)CC(=O)O)CC(=O)C4=CC=CC=C4N)C; bioactivity: antibacterial; database ids pubchem:21585658